nickel chloride
Chlorocebus aethiops, Comparative Toxicogenomics Database, MeSH C022838

Nickel chloride results in decreased expression of protein:
- HSPA8 (PMID 15736156)
